Curated chemical-gene interactions, Comparative Toxicogenomics Database
Organism: Leucoraja erinaceus

The compound results in increased activity of protein:
- NR1H5 (PMID 17567710)

Compound: Chenodeoxycholic Acid (MeSH D002635)
